# MRGBP (MRG domain binding protein)

Organism: Homo sapiens
Source: CollecTRI2
Regulator class: candidate transcription cofactor
Content: signed links from curated resources and from text mining of abstracts (ExTRI2); counts in brackets are statements of an increase or a decrease

Activated targets (3):
- KLK3 (kallikrein related peptidase 3): ExTRI2 (2 up, 0 down); PMID 30076933
- TMPRSS2 (transmembrane serine protease 2): ExTRI2 (2 up, 0 down); PMID 30076933
- VIM (vimentin): ExTRI2; PMID 28969065

Repressed targets (2):
- CDH1 (cadherin 1): ExTRI2; PMID 28969065
- DKK1 (dickkopf Wnt signaling pathway inhibitor 1): ExTRI2; PMID 36208716

Targets with no sign in the literature, given a positive sign by the database's default rules (1):
- BRD8 (bromodomain containing 8): ExTRI2; PMID 20051959
